FXR1 (fragile X mental retardation, autosomal homolog 1)
Signalling relations curated in SPIKE. Organism: Homo sapiens.

Interacts with: GBP7 (Y2H) [PMID 16169070]; PRSS23 (IP) [PMID 16169070]; ERG28 (IP) [PMID 16169070]; CRMP1 (IP) [PMID 16169070]; RIF1 (Y2H) [PMID 17145710]; CYFIP2 (Y2H) [PMID 11438699]; GBP2 (IP) [PMID 16169070]; LUC7L2 (IP) [PMID 16169070]; CEP126 (Y2H) [PMID 16169070, 17145710]; LRIF1 (Y2H) [PMID 16169070]